Compound: Cholic acid
KEGG compound C00695
Also called: Cholate; 3alpha,7alpha,12alpha-Trihydroxy-5beta-cholanate; 3alpha,7alpha,12alpha-Trihydroxy-5beta-cholanic acid

## Properties
Formula: C24H40O5
Exact mass: 408.2876
Mol weight: 408.57

## Reactions
Cholic acid + NAD+ <=> 7-Oxodeoxycholate + NADH + H+ (R02792, EC 1.1.1.159)
Cholic acid + NADP+ <=> 3alpha,7alpha-Dihydroxy-12-oxo-5beta-cholanate + NADPH + H+ (R02793, EC 1.1.1.176)
ATP + Cholic acid + CoA <=> AMP + Diphosphate + Choloyl-CoA (R02794, EC 6.2.1.7)
Taurocholate + H2O <=> Cholic acid + Taurine (R02797, EC 3.5.1.24)
Cholic acid <=> 3alpha,12alpha-Dihydroxy-5beta-chol-6-enoate + H2O (R02798)
Glycocholate + H2O <=> Cholic acid + Glycine (R05835, EC 3.5.1.24)
Deoxycholic acid + FAD + H2O <=> Cholic acid + FADH2 (R07220)
Deoxycholoyl-CoA + Cholic acid <=> Deoxycholic acid + Choloyl-CoA (R07295, EC 2.8.3.25)
Choloyl-CoA + H2O <=> Cholic acid + CoA (R07296, EC 3.1.2.27)
Lithocholoyl-CoA + Cholic acid <=> Lithocholic acid + Choloyl-CoA (R11539, EC 2.8.3.25)
Chenodeoxycholate + [Reduced NADPH---hemoprotein reductase] + Oxygen <=> Cholic acid + [Oxidized NADPH---hemoprotein reductase] + H2O (R12550, EC 1.14.14.139)

## Pathways
Primary bile acid biosynthesis (map00120)
Secondary bile acid biosynthesis (map00121)
Metabolic pathways (map01100)
Bile secretion (map04976)

## Modules
Bile acid biosynthesis, cholesterol => cholate/chenodeoxycholate (M00104)
Conjugated bile acid biosynthesis, cholate => taurocholate/glycocholate (M00106)

## Networks
Bile acid biosynthesis (nt06022)

## Classification
Compounds with biological roles > Steroids > 24-Carbon atoms > Cholane derivatives
Lipids > ST  Sterol lipids > ST04 Bile acids and derivatives > ST0401 C24 bile acids, alcohols, and derivatives
Risk category of Japanese OTC drugs > Third-class OTC drugs > Inorganic and organic chemicals > Cholic acid

## Comment
Same as: D10699

## Cross-references
CAS: 81-25-4
PubChem: 3963
ChEBI: 16359
LIPIDMAPS: LMST04010001
PDB-CCD: CHD[PDBj]
J-GLOBAL: J8.604E
